Target: CHAD
Organism: Homo sapiens
Identifier: O15335
Protein name: Chondroadherin

Regulation collected from pathway and interaction resources:
1. Binding partners, no direction known: COL2A1 [HPRD, SPIKE; PMID 11445564, 16189514]

Intercellular roles and location: adhesion, cell adhesion, ecm, extracellular, intracellular, ligand, plasma membrane, secreted